Organism: Homo sapiens

Steps in order:

Step 1: Conversion of C4 into C4a and C4b
The alpha chain of C4 is cleaved, releasing an N-terminal portion of this chain as C4a. The beta and gamma chains are not cleaved and remain linked to the alpha chain by disulfide bonds (Nagasawa et al. 1976, 1980). The resulting C4b heterotrimer undergoes a gross conformational change; the internal thioester in C4b becomes exposed and able to form covalent bonds with surrounding molecules (Law and Dodds 1997). A large proportion of the bonds formed are with water, but some will attach C4b to biological surfaces (Rother et al. 1998). This irreversible reaction can be catalyzed by activated MBL, generated through the lectin pathway of complement activation (Fujita et al. 2004; Hajela et al. 2002), and by activated C1, generated through the classical pathway (Muller-Eberhard and Lepow 1965).
N.B. Humans have two highly polymorphic loci for Complement factor 4, C4A and C4B. C4A alleles carry the Rodgers (Rg) blood group antigens while the C4B alleles carry the Chido (Ch) blood group antigens. The two loci encode non identical C4 peptides; C4 derived from C4A reacts more rapidly with the amino groups of peptide antigens while C4B allotypes react more rapidly with the hydroxyl group of carbohydrate antigens. The names of the two loci are always represented in uppercase. C4a and C4b refer to the peptide products of Complement Factor 4 cleavage.
4 Complement Factor 4 -> 3 C4a + 3 C4b
Compartment: extracellular region
Catalysed by: C4 activators, serine-type endopeptidase activity (EC 3.4.21.-)
Where:
  Complement Factor 4 = any of Complement factor 4A, Complement factor 4B
  Complement factor 4A = complex of C4A beta, S-(L-isoglutamyl)-L-cysteine-C4A(680-1446), C4A gamma
  S-(L-isoglutamyl)-L-cysteine-C4A(680-1446): with S-(L-isoglutamyl)-L-cysteine at 1010
  Complement factor 4B = complex of C4B alpha, C4B(1454-1744), C4B beta
  C4B alpha: with S-(L-isoglutamyl)-L-cysteine at 1010
  C4a = any of C4A(680-756), C4B(680-756)
  C4b = any of thioester-C1010-Q1013- C4A-derived C4b, thioester-C1010-Q1013-C4B-derived C4b
  thioester-C1010-Q1013- C4A-derived C4b = complex of C4A alpha b, C4A beta, C4A gamma
  C4A alpha b: with S-(L-isoglutamyl)-L-cysteine at 1010
  thioester-C1010-Q1013-C4B-derived C4b = complex of S-(L-isoglutamyl)-L-cysteine-C4B(757-1446), C4B(1454-1744), C4B beta
  S-(L-isoglutamyl)-L-cysteine-C4B(757-1446): with S-(L-isoglutamyl)-L-cysteine at 1010
  C4 activators = any of Antigen:IgG:C1 with activated C1R, C1S, MBL2,FCN:activated MASPs:carbohydrate patterns, CL-LK:MASP1 dimer:MASP2 dimer:Bacterial mannose surface pattern:4xCa2+
  Antigen:IgG:C1 with activated C1R, C1S = complex of C1 with activated C1R, C1S, Antigen:IgG
  C1 with activated C1R, C1S = complex of C1Q, 2x Activated C1R:2x Activated C1S
  C1Q = complex of 6 C1Q subunit (C1QA:C1QB:C1QC heterotrimer)
  C1Q subunit (C1QA:C1QB:C1QC heterotrimer) = complex of C1QA, C1QC, C1QB
  2x Activated C1R:2x Activated C1S = complex of 2 Activated C1S, 2 Activated C1R
  Activated C1S = complex of C1S(16-426), C1S(427-688)
  Activated C1R = complex of C1R(18-463), C1R(464-705)
  Antigen:IgG = complex of IgG, Antigen
  IgG = complex of 2 Ig Antibody Light Chain, 2 IgG Heavy Chain
  Ig Antibody Light Chain = any of Ig Kappa, Ig Lambda
  Ig Kappa = complex of Ig Kappa Light Chain V Region, IGKC
  Ig Kappa Light Chain V Region = any of IGKV4-1, IGKV1-5, IGLV(23-?), IGKV A18 (IGKV2-29), Ig kappa chain V region EV15 (IGKV5-2), Ig kappa chain V-I region AG (IGKV1D-33), Ig kappa chain V-I region AU (IGKV1D-33), Ig kappa chain V-I region BAN (IGKV1-16), Ig kappa chain V-I region DEE (IGKV1D-39), Ig kappa chain V-I region Daudi (IGKV1D-39), Ig kappa chain V-I region Gal (IGKV1-17), Ig kappa chain V-I region HK101 (IGKV1D-16), Ig kappa chain V-I region Wes (IGKV1D-12), Ig kappa chain V-II region Cum (IGKV2D-40), Ig kappa chain V-II region FR (IGKV2D-28), Ig kappa chain V-II region RPMI 6410 (IGKV2-30), Ig kappa chain V-III region B6 (IGKV3-20), Ig kappa chain V-III region POM (IGKV3-15), Ig kappa chain V-III region VG (IGKV3-11), IGHV1-2, IGKV1-12, IGKV2-28 (IGKV2D-28), IGKV2D-30, IGKV3D-20
  Ig Lambda = complex of Ig Lambda C region, Ig Lambda Light Chain V Region
  Ig Lambda C region = any of IGLC1, IGLC2, IGLC3, IGLC6, IGLC7
  Ig Lambda Light Chain V Region = any of IGLV8-61(1-?), IGLV4-3, IGLV1-36(1-?), IGLV2-18(1-?), IGLV2-33(1-?), IGLV3-16(1-?), IGLV5-37(1-?), IGLV1-40(1-?), IGLV1-44(1-?), IGLV3-22(1-?), IGLV7-43(1-?), IGLV5-45(1-?), IGLV4-60(1-?), IGLV10-54(1-?), IGLV2-11(1-?), IGLV2-23(1-?), IGLV3-25(1-?), IGLV3-27(1-?), IGLV3-12(1-?), IGLV7-46(1-?), IGLV11-55(1-?), IGLV4-69(1-?), Ig lambda chain V region 4A (IGLV7-43), Ig lambda chain V-I region HA (IGLV1-47), Ig lambda chain V-I region NEW (IGLV1-51), Ig lambda chain V-I region NEWM (IGLV1-40), Ig lambda chain V-I region VOR (IGLV1-44), Ig lambda chain V-II region BOH (IGLV2-11), Ig lambda chain V-II region MGC (IGLV2-8), Ig lambda chain V-II region NEI (IGLV2-23), Ig lambda chain V-II region TOG (IGLV2-14), Ig lambda chain V-III region LOI (IGLV3-21), Ig lambda chain V-III region SH (IGLV3-19), Ig lambda chain V-IV region Bau (IGLV3-1), Ig lambda chain V-IV region Hil (IGLV3-25), Ig lambda chain V-IV region Kern (IGLV3-27), Ig lambda chain V-VI region AR (IGLV6-57)
  IgG Heavy Chain = complex of Ig Heavy Chain V Region, IgG C region
  Ig Heavy Chain V Region = any of IgH heavy chain V-III region VH26 precursor (IGHV3-23), IGHV7-81(1-?), IGHV(1-?), Ig heavy chain V-I region EU (IGHV1-69), Ig heavy chain V-I region HG3 (IGHV1-46), Ig heavy chain V-II region MCE (IGHV2-5), Ig heavy chain V-II region NEWM (IGHV4-59), Ig heavy chain V-II region OU (IGHV2-70), Ig heavy chain V-II region WAH (IGHV4-39), Ig heavy chain V-III region BRO (IGHV3-13), Ig heavy chain V-III region BUT (IGHV3-53), Ig heavy chain V-III region CAM (IGHV3-30), Ig heavy chain V-III region DOB (IGHV3-9), Ig heavy chain V-III region JON (IGHV3-7), Ig heavy chain V-III region KOL (IGHV3-33), Ig heavy chain V-III region TRO (IGHV3-11), Ig heavy chain V-III region WEA (IGHV3-48), Ig heavy chain V-II region ARH-77 (IGHV4-34), IGHV1-2
  IgG C region = any of IGHG1, IGHG2, IGHG3, IGHG4
  MBL2,FCN:activated MASPs:carbohydrate patterns = any of Ficolin-1:activated MASP-1:activated MASP-2:Ca2+:ficolin ligand, Ficolin-2:activated MASP-1:activated MASP-2:Ca2+:ficolin ligand, Ficolin-3:activated MASP-1:activated MASP-2:Ca2+:ficolin ligand, MBL:activated MASPs:mannose-based carbohydrates, MBL:activated MASPs:SARS CoV-2 mannose-based carbohydrates
  Ficolin-1:activated MASP-1:activated MASP-2:Ca2+:ficolin ligand = complex of 4 Ca2+, 2 Activated MASP2-1, FCN1 dodecamer, FCN1 ligands, 2 Activated MASP1
  Activated MASP2-1 = complex of MASP2-1(445-686), MASP2 A chain
  FCN1 dodecamer = complex of 4 FCN1 trimer
  FCN1 trimer = complex of 3 FCN1
  FCN1 ligands = any of N-acetyl-D-glucosamine, GalNAc, Sialic acid
  N-acetyl-D-glucosamine = N-acetyl-beta-D-glucosamine
  GalNAc = N-acetyl-alpha-D-galactosamine
  Sialic acid = 9-O-acetylneuraminic acid
  Activated MASP1 = complex of MASP1(20-448), MASP1(449-699)
  Ficolin-2:activated MASP-1:activated MASP-2:Ca2+:ficolin ligand = complex of 4 Ca2+, 2 Activated MASP2-1, FCN2 dodecamer, FCN2 ligands, 2 Activated MASP1
  FCN2 dodecamer = complex of 4 FCN2 trimer
  FCN2 trimer = complex of 3 FCN2
  FCN2 ligands = any of N-acetyl-D-glucosamine, 1,3-beta-D-glucan, Lipoteichoic acid, GalNAc
  Ficolin-3:activated MASP-1:activated MASP-2:Ca2+:ficolin ligand = complex of 4 Ca2+, 2 Activated MASP2-1, FCN3 ligands, 2 Activated MASP1, FCN3 oligomer
  FCN3 ligands = any of N-acetyl-D-glucosamine, D-fucose
  FCN3 oligomer = complex of 6 FCN3 trimer
  FCN3 trimer = complex of 3 FCN3
  MBL:activated MASPs:mannose-based carbohydrates = complex of 4 Ca2+, MBL2 dodecamer:2xActivated MASP1:2xActivated MASP2-1, Bacterial mannose surface pattern
  MBL2 dodecamer:2xActivated MASP1:2xActivated MASP2-1 = complex of MBL2 dodecamer, 2 Activated MASP2-1, 2 Activated MASP1
  MBL2 dodecamer = complex of 4 MBL2 trimer
  MBL2 trimer = complex of 3 MBL2
  MBL:activated MASPs:SARS CoV-2 mannose-based carbohydrates = complex of 4 Ca2+, MBL2 dodecamer:2xActivated MASP1:2xActivated MASP2-1, S3:M:E:encapsidated SARS-CoV-2 genomic RNA: 7a:O-glycosyl 3a tetramer
  S3:M:E:encapsidated SARS-CoV-2 genomic RNA: 7a:O-glycosyl 3a tetramer = complex of S3:M lattice:E protein, 7a:O-glycosyl 3a tetramer, encapsidated SARS-CoV-2 genomic RNA
  S3:M lattice:E protein = complex of 75 fully glycosylated Spike trimer, M lattice, 3 Ub-3xPalmC-E pentamer
  fully glycosylated Spike trimer = complex of 3 fully glycosylated Spike
  fully glycosylated Spike: with N4-(N-acetylamino)glucosyl-L-asparagine at 1074, N4-(N-acetylamino)glucosyl-L-asparagine at 122, N4-(N-acetylamino)glucosyl-L-asparagine at 603, N4-(N-acetylamino)glucosyl-L-asparagine at 61, N4-(N-acetylamino)glucosyl-L-asparagine at 709, N4-(N-acetylamino)glucosyl-L-asparagine at 717, N4-(N-acetylamino)glucosyl-L-asparagine at 801, N4-(N-acetylamino)glucosyl-L-asparagine at 234, palmitoylated-L-cysteine, N4-(N-acetylamino)glucosyl-L-asparagine at 1098, N4-(N-acetylamino)glucosyl-L-asparagine at 1134, N4-(N-acetylamino)glucosyl-L-asparagine at 1173, N4-(N-acetylamino)glucosyl-L-asparagine at 149, N4-(N-acetylamino)glucosyl-L-asparagine at 165, N4-(N-acetylamino)glucosyl-L-asparagine at 17, N4-(N-acetylamino)glucosyl-L-asparagine at 282, N4-(N-acetylamino)glucosyl-L-asparagine at 331, N4-(N-acetylamino)glucosyl-L-asparagine at 343, N4-(N-acetylamino)glucosyl-L-asparagine at 616, N4-(N-acetylamino)glucosyl-L-asparagine at 657, N4-(N-acetylamino)glucosyl-L-asparagine at 74, N4-(N-acetylamino)glucosyl-L-asparagine at 1158, N4-(N-acetylamino)glucosyl-L-asparagine at 1194
  M lattice = complex of 600 M(1-221), 600 N-glycan M {N-glycosylated residue at 5}
  Ub-3xPalmC-E pentamer = complex of 5 Ub-3xPalmC-E
  Ub-3xPalmC-E: with palmitoylated-L-cysteine at 40, palmitoylated-L-cysteine at 43, palmitoylated-L-cysteine at 44, ubiquitinylated lysine at 63
  7a:O-glycosyl 3a tetramer = complex of 7a, O-glycosyl 3a tetramer
  O-glycosyl 3a tetramer = complex of 4 O-glycosyl 3a
  O-glycosyl 3a: with O-glycosyl-L-threonine
  encapsidated SARS-CoV-2 genomic RNA = complex of m7G(5')pppAm-capped, polyadenylated SARS-CoV-2 genomic RNA (plus strand) (MN908947.3), 150 N dimer
  m7G(5')pppAm-capped, polyadenylated SARS-CoV-2 genomic RNA (plus strand) (MN908947.3): with 5'-end (N7-methyl 5'-triphospho-guanosine)-(2'-O-methyl-adenosine)(2−) residue at 1, Poly(A) at 29903
  N dimer = complex of 2 SUMO1-K62-ADPr-p-11S,2T-metR95,177-N {adenosine diphosphoribosyl (ADP-ribosyl) modified residue, O-phospho-L-serine at 188, O-phospho-L-serine at 206, O-phospho-L-serine at 176, O-phospho-L-serine at 180, O-phospho-L-serine at 184, O-phospho-L-serine at 194, O-phospho-L-threonine at 198, O-phospho-L-serine at 202, O-phospho-L-serine at 201, O-phospho-L-threonine at 205, O-phospho-L-serine at 23, O-phospho-L-serine at 79, O-phospho-L-serine at 183, omega-N-methyl-L-arginine at 95, omega-N-methyl-L-arginine at 177, sumoylated lysine at 61}
  CL-LK:MASP1 dimer:MASP2 dimer:Bacterial mannose surface pattern:4xCa2+ = complex of 4 Ca2+, CL-LK:MASP1 dimer:MASP2 dimer, Bacterial mannose surface pattern
  CL-LK:MASP1 dimer:MASP2 dimer = complex of MASP2-1 dimer, MASP1 dimer, CL-LK
  MASP2-1 dimer = complex of 2 MASP2-1
  MASP1 dimer = complex of 2 MASP1(20-699)
  CL-LK = complex of 2 COLEC11, COLEC10
PMID: 12396008, 14280442, 9041627, 15199963, 7391570
Follows, from another pathway: Activation of MASPs; Activation of C1s
Next: step 2
Leads on, in another pathway, to: Hydrolysis of internal thioester in C4b

Step 2: C4b binds to cell surface
The cleavage of C4 into C4a and C4b releases an acyl group from the intrachain thioester bond, allowing C4b to bond covalently to any adjacent biological substrates (Dodds & Law 1998). C4 is encoded at two loci, C4A and C4B. The C4b proteins derived from these genes are not identical and have different binding preferences (Law et al 1984, Sepp et al. 1993); C4A-derived C4b binds more efficiently than C4B-derived C4b to amino groups, while C4B-derived C4b is more effective than C4A in binding to hydroxyl groups. The site of C4b deposition is not clearly established (Møller-Kristensen et al. 2003) but generally accepted to be the activating cell membrane surface, though it may be the activating complex itself.
Cell surface [plasma membrane] + C4b [extracellular region] -> Cell surface:C4b [plasma membrane]
Where:
  Cell surface:C4b = complex of C4b, Cell surface
PMID: 8538770, 9914899, 12791093, 6332733, 7391573, 8495193
Next: step 4

Step 3: Conversion of C2 into C2a and C2b
C2 is cleaved into the large C2a and the small C2b fragment. This irreversible, extracellular reaction can be catalyzed by activated MBL, generated through the lectin pathway of complement activation (Vorup-Jensen et al. 2000), and by activated C1, generated through the classical pathway (Nasagawa and Stroud 1977). N.B. Early literature refers to the larger fragment of C2 as C2a. However, complement scientists decided that the smaller of all C fragments should be designated with an 'a', the larger with a 'b', changing the nomenclature for C2. For this reason recent literature may refer to the larger C2 fragment as C2b, and the classical C3 convertase as C4bC2b. Throughout this pathway, Reactome uses the current (Feb 2012) Uniprot names which adhere to the original naming practice.
C2 -> C2(244-752) + C2(21-243)
Compartment: extracellular region
Catalysed by: C4 activators, serine-type endopeptidase activity (EC 3.4.21.-)
PMID: 12396008, 10925294, 70787, 6019133
Follows, from another pathway: Activation of MASPs
Next: step 4

Step 4: Formation of Classical C3 convertase (C4b:C2a complex)
C4b and C2a form a complex termed the classical pathway C3 convertase (Muller-Eberhard et al. 1967). C2a that fails to bind C4b is rapidly inactivated.
Cell surface:C4b [plasma membrane] + C2(244-752) [extracellular region] -> Cell surface:C4b:C2a [plasma membrane]
Where:
  Cell surface:C4b:C2a = complex of Cell surface:C4b, C2(244-752)
PMID: 6019133
Leads on, in another pathway, to: Cleavage of C3 by C3 convertases; CD55 (DAF) binds C3bBb, C4bC2a; C3 convertases spontaneously dissociate; CR1 binds C3bBb/C4bC2a

Genes (sub-pathways included) (100): C1QA, C1QB, C1QC, C1R, C1S, C2, C3, C4A, C4B, CFB, CFD, COLEC10, COLEC11, CRP, FCN1, FCN2, FCN3, GZMM, IGHG1, IGHG2, IGHG3, IGHG4, IGHV, IGHV1-2, IGHV1-46, IGHV1-69, IGHV2-5, IGHV2-70, IGHV3-11, IGHV3-13, IGHV3-23, IGHV3-30, IGHV3-33, IGHV3-48, IGHV3-53, IGHV3-7, IGHV3-9, IGHV4-34, IGHV4-39, IGHV4-59, IGHV7-81, IGKC, IGKV1-12, IGKV1-16, IGKV1-17, IGKV1-5, IGKV1D-12, IGKV1D-16, IGKV1D-33, IGKV1D-39, IGKV2-29, IGKV2-30, IGKV2D-28, IGKV2D-30, IGKV2D-40, IGKV3-11, IGKV3-15, IGKV3-20, IGKV3D-20, IGKV4-1, IGKV5-2, IGLC1, IGLC2, IGLC3, IGLC6, IGLC7, IGLV, IGLV1-36, IGLV1-40, IGLV1-44, IGLV1-47, IGLV1-51, IGLV10-54, IGLV11-55, IGLV2-11, IGLV2-14, IGLV2-18, IGLV2-23, IGLV2-33, IGLV2-8, IGLV3-1, IGLV3-12, IGLV3-16, IGLV3-19, IGLV3-21, IGLV3-22, IGLV3-25, IGLV3-27, IGLV4-3, IGLV4-60, IGLV4-69, IGLV5-37, IGLV5-45, IGLV6-57, IGLV7-43, IGLV7-46, IGLV8-61, MASP1, MASP2, MBL2
Severe acute respiratory syndrome coronavirus 2 genes: 3a, 7a, E, M, MN908947.3, N, S

Pathway: Initial triggering of complement
Reactome R-HSA-166663; GO: complement activation (GO:0006956)

Parent pathway: Complement cascade
Sub-pathways:
- Creation of C4 and C2 activators
- Alternative complement activation

Complement activation is due to a cascade of proteolytic steps, performed by serine protease domains in some of the components. Three different pathways of activation are distinguished triggered by target-bound antibody (the classical pathway); microbial polysaccharide structures (the lectin pathway); or recognition of other "foreign" surface structures (the alternative pathway) by C3b. All three merge in the pivotal activation of C3 and, subsequently, of C5 by highly specific enzymatic complexes, the so-called C3/C5 convertases. A complement system with three C3 activation pathways and a common lytic pathway is found only in jawed vertebrates.